iLB1027_lipid: genome-scale metabolic model of Phaeodactylum tricornutum CCAP 1055/1
A model in the BiGG Models knowledgebase.

The model has 4456 reactions, 2172 metabolites and 1027 genes. Metabolites by compartment: cytosol 1130, mitochondria 443, chloroplast 428, peroxisome/glyoxysome 132, extracellular space 30, thylakoid 9.

Subsystems (reactions, genes):
- Triacylglycerol biosynthesis: 1121, 6
- Phosphoglycerolipid metabolism: 628, 32
- Fatty acid biosynthesis: 439, 26
- Galactoglycerolipid metabolism: 298, 17
- Triacylglycerol degradation: 171, 12
- Fatty acid degradation, peroxisome: 170, 13
- Fatty acid biosynthesis: Long chain omega-3 synthesis: 132, 17
- Fatty acid degradation, mitochondria: 126, 17
- Inositol phosphate metabolism: 102, 14
- Transport, mitochondria: 100, 23
- Transport, chloroplast: 96, 27
- Nucleotide metabolism: Purine metabolism: 76, 52
- Nucleotide metabolism: Pyrimidine metabolism: 51, 29
- Amino acid metabolism: Aminoacyl-tRNA biosynthesis: 39, 43
- Fatty acid biosynthesis, mitochondria: 37, 8
- Transport, fatty acids: 32, 1
- Biosynthesis of steroids: Ubiquinone/Terpenoid-quinone biosynthesis: 31, 24
- Extracellular exchange: 30, 0
- Amino acid metabolism: Cysteine and Methionine metabolism: 28, 24
- N-Glycan biosynthesis: 28, 22
- Cofactor biosynthesis: Folate biosynthesis: 27, 21
- Amino acid metabolism: Alanine, Aspartate and Glutamate metabolism: 27, 24
- Glycolysis/Gluconeogenesis/Entner-Doudoroff pathway: 27, 40
- Amino acid metabolism: Proline and Arginine metabolism: 26, 28
- Transport, cytosol: 26, 2
- Porphyrin and chlorophyll metabolism: 25, 32
- Transport, extracellular: 24, 25
- Amino acid metabolism: Glycine, Serine and Threonine metabolism: 23, 30
- Amino acid metabolism: Valine, Leucine and Isoleucine biosynthesis: 23, 15
- Biosynthesis of steroids: Terpenoid backbone synthesis: 23, 18
- Carotenoid biosynthesis: 22, 18
- Amino acid metabolism: Phenylalanine, Tyrosine, Tryptophan biosynthesis: 21, 20
- Transport, peroxisome: 20, 4
- Amino acid metabolism: Valine, Leucine and Isoleucine degradation: 19, 20
- Pyruvate metabolism: 16, 18
- Cofactor biosynthesis: Thiamine (B1): 16, 12
- Cofactor biosynthesis: Vitamin B6: 13, 10
- Pentose phosphate pathway: 13, 12
- Oxidative phosphorylation: 13, 53
- Sphingolipid metabolism: 13, 12
- Biosynthesis of steroids: Steroid synthesis: 13, 13
- Intracellular demand: 13, 0
- Cofactor biosynthesis: Riboflavin biosynthesis: 13, 11
- Glyoxylate cycle; TCA cycle; Dicarboxylate metabolism: 12, 14
- TCA cycle: 11, 12
- Metabolism of other amino acids: Selenoamino acid metabolism: 11, 11
- Cofactor biosynthesis: Nicotinate and Nicotinamide metabolism: 11, 11
- Ascorbate metabolism: 11, 13
- Calvin-Benson cycle: 10, 13
- Cofactor biosynthesis: Pantothenate and CoA biosynthesis: 10, 11
- Amino acid metabolism: Histidine metabolism: 10, 7
- Reactions with no subsystem: 10, 60
- Cofactor biosynthesis: Biotin biosynthesis: 10, 8
- Nucleotide sugar metabolism: 10, 9
- Metabolism of other amino acids: Glutathione metabolism: 9, 5
- Sulfolipid metabolism: 8, 2
- Cardiolipin biosynthesis: 8, 9
- Transport, triacylglycerol: 8, 0
- Biomass and maintenance functions: 8, 0
- Carbon fixation: 7, 17
- Nitrogen metabolism: 7, 8
- Sulfur metabolism: 7, 6
- Fructose and mannose metabolism: 7, 6
- Cofactor biosynthesis: Regeneration: 7, 8
- Amino acid metabolism: Lysine degradation: 7, 8
- Aldehyde degradation: 7, 4
- Urea cycle: 6, 6
- Amino acid metabolism: Lysine biosynthesis: 5, 5
- Amino acid metabolism: Tyrosine metabolism: 5, 5
- Cofactor biosynthesis: Carnitine biosynthesis: 5, 4
- Amino sugar metabolism: 4, 4
- Amino acid metabolism: Asparagine metabolism: 3, 5
- Butanoate metabolism: 3, 4
- Pentose interconversions: 3, 3
- Betaine lipid biosynthesis: 3, 1
- Starch and sucrose metabolism: 2, 3
- Amino acid metabolism: Homoserine biosynthesis: 2, 3
- Cofactor biosynthesis: Lipoate biosynthesis: 2, 6
- Transport, thylakoid: 2, 0
- Sulfolipid biosynthesis: 2, 1
- Modeling: ATP maintenance: 2, 0
- Phylloquinone biosynthesis: 2, 2
- Amino acid metabolism: Phenylalanine metabolism: 1, 1
- Galactose metabolism: 1, 1
- Amino acid metabolism: Homocysteine biosynthesis: 1, 1
- Amino acid metabolism: Tryptophan metabolism: 1, 1
- Metabolism of other amino acids: beta-Alanine metabolism: 1, 1
- Intracellular source/sink: 1, 0
- Modeling: Biomass: 1, 0
- Plastoquinol biosynthesis: 1, 1

Biomass reaction Biomass component: Membrane lipids: 0.0436194 1,2-Diacyl-sn-glycerol(16:1(9Z)/16:3(6Z,9Z,12Z)) [chloroplast] + 0.012268 2-O-acyl-sulfoquinovosyl diacylglycerol(20:5(5Z,8Z,11Z,14Z,17Z)/16:0/2-O-20:5(5Z,8Z,11Z,14Z,17Z)) [chloroplast] + 0.0749708 Digalactosyl-diacylglycerol(n-C16 1) [chloroplast] + 0.0627029 Diacylglyceryl-N,N,N-trimethyl-beta-alanine (20:5(5Z,8Z,11Z,14Z,17Z)/20:5(5Z,8Z,11Z,14Z,17Z)) [cytosol] + 0.165856 1,2-Diacyl-3-O-galactosyl-sn-glycerol(14:0/16:3(6Z,9Z,12Z)) [chloroplast] + 0.233769 1,2-Diacyl-3-beta-D-galactosyl-sn-glycerol (n-C16 1) [chloroplast] + 0.0949621 1,2-Diacyl-3-O-galactosyl-sn-glycerol(20:5(5Z,8Z,11Z,14Z,17Z)/16:4(6Z,9Z,12Z,15Z)) [chloroplast] + 0.0368039 Phosphatidylinositol(16:1(9Z)/16:0) [cytosol] + 0.00225867 Phosphatidylcholine(14:0/14:0) [cytosol] + 0.0209475 Phosphatidylcholine(18:1(9Z)/18:1(9Z)) [cytosol] + 0.0209475 Phosphatidylcholine(18:2(9Z,12Z)/18:2(9Z,12Z)) [cytosol] + 0.108927 Phosphatidylcholine (20:5(5Z,8Z,11Z,14Z,17Z)/16:2(9Z,12Z)) [cytosol] + 0.0301369 Phosphatidylcholine(20:5(5Z,8Z,11Z,14Z,17Z)/20:5(5Z,8Z,11Z,14Z,17Z)) [cytosol] + 0.033516 Phosphatidylcholine(22:6(4Z,7Z,10Z,13Z,16Z,19Z)/22:6(4Z,7Z,10Z,13Z,16Z,19Z)) [cytosol] + 0.0135288 Phosphatidylethanolamine (dihexadec-9enoyl, n-C16:1) [cytosol] + 0.0164595 Phosphatidylethanolamine(20:5(5Z,8Z,11Z,14Z,17Z)/20:5(5Z,8Z,11Z,14Z,17Z)) [cytosol] + 0.0749708 Phosphatidylglycerol(16:0/16:1(3E)) [chloroplast] + 0.134885 Sulfoquinovosyldiacylglycerol (n-C16 0) [chloroplast] + 0.0530671 Sulfoquinovosyl diacylglycerol(16:1(9Z)/24:0) [cytosol] + 0.0655852 Sulfoquinovosyldiacylglycerol (n-C16 1) [chloroplast] => Biomass: membrane lipids [cytosol]

Biomass reaction Biomass component: Carbohydrates: 0.2729 GDP-L-fucose + 0.1256 GDP-mannose-2-sulfate + 1.548 GDP-D-mannose + 0.2126 UDP-L-arabinose + 1.8039 UDPglucose + 0.9697 UDPgalactose + 0.3533 UDP-D-glucuronate + 0.4968 UDP-beta-L-rhamnose + 0.5039 UDP-D-xylose => Biomass: carbohydrates + 1.9465 GDP + 6.2866 H+ + 4.3401 UDP